1'-(hydroxymethyl)eugenol
Homo sapiens, Comparative Toxicogenomics Database, MeSH C108731

1'-(hydroxymethyl)eugenol results in increased phosphorylation of protein:
- ATM, ATR, TP53 (PMID 28818686)

1'-(hydroxymethyl)eugenol results in increased activity of protein:
- CASP3 (PMID 28818686)

1'-(hydroxymethyl)eugenol results in increased expression of protein:
- H2AX (PMID 26542539)

1'-(hydroxymethyl)eugenol results in increased cleavage of protein:
- PARP1 (PMID 28818686)

Effects on cell and tissue processes:
- 1'-(hydroxymethyl)eugenol results in increased cellular response to DNA damage stimulus, in HT29 Cells (PMID 26542539)
- 1'-(hydroxymethyl)eugenol results in increased negative regulation of mitotic cell cycle, in HT29 Cells (PMID 28818686)
